Curated chemical-gene interactions, Comparative Toxicogenomics Database
Organism: Mus musculus

Effects on cell and tissue processes:
- the compound inhibits the reaction [[Cadmium affects cellular calcium ion homeostasis] which results in increased abundance of Calcium], in Kidney Tubules, Epithelial Cells (PMID 36983052)

Compound: 2-aminoethoxydiphenylborane (MeSH C504876)
